L-histidine biosynthesis in Alcanivorax borkumensis (strain ATCC 700651 / DSM 11573 / NCIMB 13689 / SK2)

Class: Amino-acid biosynthesis

Sub-pathway: L-histidine from 5-phospho-alpha-D-ribose 1-diphosphate
Step 1 of 9: ATP phosphoribosyltransferase, gene hisG (ABO_0561), UniProt Q0VS39, EC 2.4.2.17
  1-(5-phospho-beta-D-ribosyl)-ATP + diphosphate = 5-phospho-alpha-D-ribose 1-diphosphate + ATP [RHEA:18473]
  Location: Cytoplasm
  Evidence for the pathway: by sequence model
Step 2 of 9: Phosphoribosyl-ATP pyrophosphatase, gene hisE (ABO_2249), UniProt Q0VMA1, EC 3.6.1.31
  1-(5-phospho-beta-D-ribosyl)-ATP + H2O = 1-(5-phospho-beta-D-ribosyl)-5'-AMP + diphosphate + H(+) [RHEA:22828]
  Location: Cytoplasm
  Evidence for the pathway: by sequence model
Step 3 of 9: Phosphoribosyl-AMP cyclohydrolase, gene hisI (ABO_2134), UniProt Q0VML6, EC 3.5.4.19
  1-(5-phospho-beta-D-ribosyl)-5'-AMP + H2O = 1-(5-phospho-beta-D-ribosyl)-5-[(5-phospho-beta-D-ribosylamino)methylideneamino]imidazole-4-carboxamide [RHEA:20049]
  Cofactors: Mg(2+), Zn(2+)
  Location: Cytoplasm
  Evidence for the pathway: by sequence model
Step 4 of 9: 1-(5-phosphoribosyl)-5-[(5-phosphoribosylamino)methylideneamino] imidazole-4-carboxamide isomerase, gene hisA (ABO_2279), UniProt Q0VM71, EC 5.3.1.16
  1-(5-phospho-beta-D-ribosyl)-5-[(5-phospho-beta-D-ribosylamino)methylideneamino]imidazole-4-carboxamide = 5-[(5-phospho-1-deoxy-D-ribulos-1-ylimino)methylamino]-1-(5-phospho-beta-D-ribosyl)imidazole-4-carboxamide [RHEA:15469]
  Location: Cytoplasm
  Evidence for the pathway: by sequence model
Step 5 of 9: Imidazole glycerol phosphate synthase subunit HisF, gene hisF (ABO_2278), UniProt Q0VM72, EC 4.3.2.10
  5-[(5-phospho-1-deoxy-D-ribulos-1-ylimino)methylamino]-1-(5-phospho-beta-D-ribosyl)imidazole-4-carboxamide + L-glutamine = D-erythro-1-(imidazol-4-yl)glycerol 3-phosphate + 5-amino-1-(5-phospho-beta-D-ribosyl)imidazole-4-carboxamide + L-glutamate + H(+) [RHEA:24793]
  Location: Cytoplasm
  Evidence for the pathway: by sequence model
Step 6 of 9: Imidazoleglycerol-phosphate dehydratase, gene hisB (ABO_2281), UniProt Q0VM69, EC 4.2.1.19
  D-erythro-1-(imidazol-4-yl)glycerol 3-phosphate = 3-(imidazol-4-yl)-2-oxopropyl phosphate + H2O [RHEA:11040]
  Location: Cytoplasm
  Evidence for the pathway: by sequence model
